Drug: Carpronium chloride hydrate (JAN)
KEGG drug D09752
Also called: Furozin (TN)

[Properties]
  Formula: C8H18NO2. Cl. H2O
  Exact mass: 213.1132
  Mol weight: 213.70

[Efficacy]
  Hair growth stimulant, Muscarinic acetylcholine receptor agonist

[Pathways of the targets]
  Calcium signaling pathway (hsa04020)
  Neuroactive ligand-receptor interaction (hsa04080)
  Cholinergic synapse (hsa04725)
  Regulation of actin cytoskeleton (hsa04810)

[Class]
  Neuropsychiatric agent
  DG01490  Muscarinic cholinergic receptor agonist

[Classification]
  Therapeutic category of drugs in Japan > 2  Agents affecting individual organs > 26  Epidermides > 267  Hair remedies > 2679  Others
  Classification of Japanese OTC drugs > Agents for integumentary system > 60 Hair remedies (incl. hair growth, hair tonic, anti-dandruff, and antipruritic)
  Risk category of Japanese OTC drugs > Third-class OTC drugs > Inorganic and organic chemicals > Carpronium chloride
  Drug groups > Neuropsychiatric agent > DG01490  Muscarinic cholinergic receptor agonist > DG01289  Carpronium
  Target-based classification of drugs > G Protein-coupled receptors > Rhodopsin family > Acetylcholine (muscarinic) > CHRM

[Comment]
  Quaternary ammonium compound
  Therapeutic category: 2679
  Chemical structure group: DG01289
  Product (DG01289): D01175<JP> D09752<JP>

[Cross-references]
  PubChem: 124490492
  LigandBox: D09752
